MNXR173951: TPNH-ferredoxin reductase

Reaction: H(+) (MNXM1) + NADP(+) (MNXM5) + 2 Reduced-ferredoxins (MNXM681091) = 2 Oxidized-ferredoxins (MNXM588581) + NADPH (MNXM738702)
Mass and charge balanced.
EC numbers: 1.18.1.2 (ferredoxin--NADP(+) reductase)

The same reaction in each source database:
- ModelSEED rxn17196 (TPNH-ferredoxin reductase; 1.18.1.2-RXN.c; NADP+:ferredoxin oxidoreductase; NADPH:ferredoxin oxidoreductase; adrenodoxin reductase; ferredoxin-NADP+ oxidoreductase; ferredoxin-NADP+ reductase; ferredoxin-NADP+-oxidoreductase; ferredoxin-TPN reductase; ferredoxin-nicotinamide adenine dinucleotide phosphate reductase; ferredoxin-nicotinamide-adenine dinucleotide phosphate (oxidized) reductase; ferredoxin:NADP+ oxidoreductase; reduced nicotinamide adenine dinucleotide phosphate-adrenodoxin reductase): NADP + H+ + 2 Reduced-ferredoxins = NADPH + 2 Oxidized-ferredoxins
- ModelSEED rxn17197 (TPNH-ferredoxin reductase; 1.18.1.2-RXN.d; NADP+:ferredoxin oxidoreductase; NADPH:ferredoxin oxidoreductase; adrenodoxin reductase; ferredoxin-NADP+ oxidoreductase; ferredoxin-NADP+ reductase; ferredoxin-NADP+-oxidoreductase; ferredoxin-TPN reductase; ferredoxin-nicotinamide adenine dinucleotide phosphate reductase; ferredoxin-nicotinamide-adenine dinucleotide phosphate (oxidized) reductase; ferredoxin:NADP+ oxidoreductase; reduced nicotinamide adenine dinucleotide phosphate-adrenodoxin reductase): NADP + H+ + 2 Reduced-ferredoxins = NADPH + 2 Oxidized-ferredoxins
- ModelSEED rxn17198 (TPNH-ferredoxin reductase; 1.18.1.2-RXN.m; NADP+:ferredoxin oxidoreductase; NADPH:ferredoxin oxidoreductase; adrenodoxin reductase; ferredoxin-NADP+ oxidoreductase; ferredoxin-NADP+ reductase; ferredoxin-NADP+-oxidoreductase; ferredoxin-TPN reductase; ferredoxin-nicotinamide adenine dinucleotide phosphate reductase; ferredoxin-nicotinamide-adenine dinucleotide phosphate (oxidized) reductase; ferredoxin:NADP+ oxidoreductase; reduced nicotinamide adenine dinucleotide phosphate-adrenodoxin reductase): NADP + H+ + 2 Reduced-ferredoxins = NADPH + 2 Oxidized-ferredoxins
